Organism: Plasmodium falciparum 3D7
Source: Malaria Parasite Metabolic Pathways (MPMP)

Roles in the map and the genes that fill them:
- alpha/beta hydrolase, putative gametocyte exported protein 8 (EC 3.1.1.5): PF3D7_0731800
- conserved Plasmodium protein, unknown function: PF3D7_1467600
- esterase, putative (EC 3.1.1.5): PF3D7_1401500
- esterase, putative 1 (EC 3.1.1.5): PF3D7_1038900 (esterase, putative)
- esterase, putative 2 (EC 3.1.1.5): PF3D7_1252600 (esterase, putative)
- exported lipase 1 (EC 3.1.1.5): PF3D7_1001400
- exported lipase 2 (EC 3.1.1.23): PF3D7_1001600
- lysophospholipase, putative (EC 3.1.1.5): PF3D7_0702200 (lysophospholipase lpl20)
- lysophospholipase, putative 1 (EC 3.1.1.5): PF3D7_0936700 (lysophospholipase, putative)
- lysophospholipase, putative 2 (EC 3.1.1.5): PF3D7_0937200 (lysophospholipase, putative)
- lysophospholipase, putative 3 (EC 3.1.1.5): PF3D7_1476800 (lysophospholipase, putative)
- lysophospholipase, putative, pseudogene (EC 3.1.1.5): PF3D7_0102400
- patatin-like phospholipase, putative (EC 3.1.1.4): PF3D7_1358000
- patatin-like phospholipase, putative 1 (EC 3.1.1.4): PF3D7_0209100 (patatin-like phospholipase 1; PNPLA1)
- patatin-like phospholipase, putative 2 (EC 3.1.1.4): PF3D7_0218600 (patatin-like phospholipase, putative)
- patatin-like phospholipase, putative 3 (EC 3.1.1.4): PF3D7_0924000 (patatin-like phospholipase, putative)
- phosphoinositide-specific phospholipase C (EC 3.1.4.11): PF3D7_1013500
- phospholipase DDHD1, putative (EC 3.1.1.32): PF3D7_0814400
- phospholipase, putative phosphatidylcholine-sterol acyltransferase, putative (EC 2.3.1.43): PF3D7_0629300
- prodrug activation and resistance esterase (EC 3.1.-.-): PF3D7_0709700 (monoglyceride lipase)
- sphingomyelin phosphodiesterase (EC 3.1.4.12): PF3D7_1238600
- steryl ester hydrolase, putative (EC 3.1.1.13): PF3D7_1126600

The pathway described above is: Domain structures of the putative lipolytic enzymes

Category: Biochemistry > Lipid metabolism
